Type: protein
Organism: Homo sapiens

Targets:
- [this protein] up-regulates the quantity of sodium(1+) (chemical) by relocalization. PMID 31507243
- [this protein] down-regulates the quantity of hydron (chemical) by relocalization. PMID 31507243

Regulator: SLC9A7
Identifier: Q96T83
Protein name: Sodium/hydrogen exchanger 7